References for The Actinobacterial Phage Holin (APH) Family (TC 1.E.57)

Catalão, M.J., F. Gil, J. Moniz-Pereira, and M. Pimentel. (2011). Functional analysis of the holin-like proteins of mycobacteriophage Ms6. J. Bacteriol. 193: 2793-2803.